Receptor: syg-1
Organism: Caenorhabditis elegans
Protein name: Synaptogenesis protein syg-1

Ligands in cell-cell communication lists:
syg-2 (Synaptogenesis protein syg-2): listed by Armingol 2022; Neuronal communication; membrane-bound; IgCAM to syg-2 receptor; literature supported